PRL: innate immunity interactions
Curated in InnateDB. Organism: Homo sapiens.

PRL interacts with PRLR (physical association). x-ray crystallography, PMID 21889455
Phosphorylation of PRL by PAK2 (phosphorylation; PRL as enzyme target, PAK2 as enzyme). protein kinase assay, PMID 11943200